Pathway figure: Crosstalk between cancer-associated fibroblasts and immune cells in the tumor microenvironment: new findings and future perspectives
Paper: Crosstalk between cancer-associated fibroblasts and immune cells in the tumor microenvironment: new findings and future perspectives. Xiaoqi Mao, et al. Mol Cancer. 2021;20:131. PMC8504100, F2
Candidate Homo sapiens genes, from OCR of the figure and alias matching: TAM, YAP1, CHI3L1, CD4, MSC, STAT3, CXCL5, CXCL2, FAP, CXCL6, CLCF1, CCL17, CCL22, PDGFRB, CD68, CCR2, CCL5, FOXP3, DPP4, CXCR4, TH, TSLP, ANLN, DIAPH3, MICA, PVR, CXCL1
Candidate Mus musculus genes, from OCR of the figure and alias matching: Yap1, Chi3l1, Cd4, Msc, Stat3, Cxcl5, Cxcl2, Fap, Clcf1, Caf, Ccl17, Ccl22, Pdgfrb, Cd68, Ccr2, Ccl5, Foxp3, Dpp4, mc, Cxcr4, Th, Tslp, Fasl, Anln, Diaph3, Pvr, Cxcl1

Caption: Crosstalk between cancer-associated fibroblasts (CAFs) and immune components in the tumor immune microenvironment (TIME). CAFs can orchestrate an immunosuppressive TME via interacting with the immune microenvironment in tumor. Through the secretion of multiple chemokines, cytokines and other effector molecules such as transforming growth factor-beta (TGF-β), interleukin-6 (IL-6), C-X-C chemokine ligand 12 (CXCL12), C–C chemokine ligand 2 (CCL2), stromal-derived factor-1 (SDF-1), vascular endothelial growth factor (VEGF) along with indoleamine 2,3-dioxygenase (IDO) and prostaglandin E2 (PGE2), CAFs modulate immune cells-mediated antitumor immunity through the following pathways: Promoting the trans-differentiation or polarization of immune cells such as tumor-associated macrophages (TAMs), tumor-associated neutrophils (TANs), mast cells (MCs), dendritic cells (DCs) and T lymphocytes into certain protumorigenic cell subsets; Facilitating the activities of immune inhibitory cells in terms of recruitment, activation and immunosuppressive effects including M2-type TAMs, N2-type TANs, regulatory DCs (rDCs), regulatory T(Treg) cells and myeloid-derived suppressor cells (MDSCs); Restricting the cytotoxic activity and cytokines production of effector immune cells like natural killer (NK) cells and cytotoxic T lymphocytes (CTLs). Notably, several infiltrating immune cells such as TAMs, TANs, MCs and DCs can in turn exert promoting effect on CAFs activation and function, thereby contributing to the formation of immune suppressive loops. Moreover, CAFs can also upregulate the expression of immune checkpoint molecules such as programmed cell death protein 1 (PD-1)/programmed death receptor ligand-1 (PD-L1) and cytotoxic T lymphocyte associate protein-4 (CTLA4)/B7 in both themselves and other cells in the TME to induce T-cells dysfunction. Meanwhile, CAFs are able to remodel extracellular matrix (ECM) to facilitate immune suppression through the production of fibronectin, collagen and metalloproteinases (MMPs) as well as the activation focal adhesion kinase (FAK) signaling pathway. Finally, immune checkpoint molecule overexpression on CAF surface as well as matrix deposition around would inhibit CAF apoptosis and facilitate their activation and function
